MNXR150428: chain-elongation cycle

Reaction: Amino acid (MNXM735848) = Homoamino acid (MNXM7436)
Not balanced or not checked.

The same reaction in each source database:
- ModelSEED rxn14113 (chain-elongation cycle; R08792): Amino acid = Homoamino acid
